The folate biosynthesis pathway and its compartmentalisation in plants (modified from )
Manipulation of Metabolic Pathways to Develop Vitamin-Enriched Crops for Human Health. Ling Jiang, et al. Front Plant Sci. 2017;8:937. PMC5460589, F2

The folate biosynthesis pathway and its compartmentalisation in plants (modified from ). p-ABA is synthesized in the plastids, pteridine in the cytosol and both are condensed to form THF in the mitochondria. Enzymes: ADCL, Aminodeoxychorismate lyase; ADCS, Aminodeoxychorismate synthase; DHFR, dihydrofolate reductase; DHFS, dihydrofolate synthetase; DHNA, dihydroneopterin aldolase; DHPS, dihydropteroate synthase; FPGS, folylpolyglutamate synthase; GTPCHI, GTP cyclohydrolase I; HPPK, dihydropterinpyrophosphokinase. Chemicals: ADC, minodeoxychorismate; H2FGlu1, dihydrofolate; H2Neopterin, dihydroneopterin; H2Pteroate, dihydropteroate; Glu, glutamate; GTP, guanosine triphosphate; H2Pterin, dihydropterin; H2Pterin-PP, hydroxymethyldihydropterin; p-ABA, para-aminobenzoate; H4FGlu1, tetrahydrofolate. The transgenic species are indicated adjacent to enzymes used in manipulation. Enzymes used in transgenic strategies are oval and in the blue background.

Possible Homo sapiens genes, matched automatically to the figure's text: DHPS, DHFR, FPGS
